Ortholog: protein mitoferrinlike 1, chloroplastic
KEGG ortholog K28107
Symbol: MFL1

## Genes in model organisms
- Arabidopsis thaliana (thale cress): Mfl1
- Oryza sativa japonica (Japanese rice): 4324463
